1-(9Z,12Z-octadecadienoyl)-2-(7Z-hexadecenoyl)-3-O-beta-D-galactosyl-sn-glycerol (cpd25026) in ModelSEED biochemistry

formula C43H76O10, charge 0, mass 752.0; SMILES CCCCC/C=C\C/C=C/CCCCCCCC(=O)OC[C@H](CO[C@@H]1O[C@H](CO)[C@H](O)[C@H](O)[C@H]1O)OC(=O)CCCCC/C=C\CCCCCCCC; InChIKey HGHVCQZWRZWQKS-CPHKDGEVSA-N

Synonyms: 1-18:2-2-16:1-monogalactosyldiacylglycerol; 18:2-16:1-MGDG

MetaCyc CPD-8075

Formed in:
- 1-(9Z-octadecenoyl)-2-(7Z-hexadecenoyl)-3-O-beta-D-galactosyl-sn-glycerol, <=> 2 H+ + 1-(9Z,12Z-octadecadienoyl)-2-(7Z-hexadecenoyl)-3-O-beta-D-galactosyl-sn-glycerol (rxn24765, EC 1.14.99.-)
- 1-(9Z,12Z-octadecadienoyl)-2-hexadecanoyl-3-O-beta-D-galactosyl-sn-glycerol <=> 2 H+ + 1-(9Z,12Z-octadecadienoyl)-2-(7Z-hexadecenoyl)-3-O-beta-D-galactosyl-sn-glycerol (rxn24781, EC 1.14.99.-)
- 1-(9Z,12Z-octadecadienoyl)-2-(7Z-hexadecenoyl)-3-O-beta-D-galactosyl-sn-glycerol [inside] <=> 1-(9Z,12Z-octadecadienoyl)-2-(7Z-hexadecenoyl)-3-O-beta-D-galactosyl-sn-glycerol [outside] (rxn32925)
- O2 + 2 H+ + 1-(9Z-octadecenoyl)-2-(7Z-hexadecenoyl)-3-O-beta-D-galactosyl-sn-glycerol, + 2 Reduced-ferredoxins <=> 2 H2O + 1-(9Z,12Z-octadecadienoyl)-2-(7Z-hexadecenoyl)-3-O-beta-D-galactosyl-sn-glycerol + 2 Oxidized-ferredoxins (rxn42999)
- O2 + 2 H+ + 1-(9Z,12Z-octadecadienoyl)-2-hexadecanoyl-3-O-beta-D-galactosyl-sn-glycerol + 2 Reduced-ferredoxins <=> 2 H2O + 1-(9Z,12Z-octadecadienoyl)-2-(7Z-hexadecenoyl)-3-O-beta-D-galactosyl-sn-glycerol + 2 Oxidized-ferredoxins (rxn48056)
Consumed in:
- 1-(9Z,12Z-octadecadienoyl)-2-(7Z-hexadecenoyl)-3-O-beta-D-galactosyl-sn-glycerol <=> 2 H+ + 1-(9Z,12Z,15Z-octadecatrienoyl)-2-(7Z-hexadecenoyl)-3-O-beta-D-galactosyl-sn-glycerol (rxn24767, EC 1.14.99.-)
- 1-(9Z,12Z-octadecadienoyl)-2-(7Z-hexadecenoyl)-3-O-beta-D-galactosyl-sn-glycerol <=> 2 H+ + 1-(9Z,12Z-octadecadienoyl)-2-(7Z,10Z-hexadecadienoyl)-3-O-beta-D-galactosyl-sn-glycerol (rxn24783, EC 1.14.99.-)
- UDP-galactose + 3 H+ + 1-(9Z,12Z-octadecadienoyl)-2-(7Z-hexadecenoyl)-3-O-beta-D-galactosyl-sn-glycerol <=> UDP + 1-18:1-2-16:0-digalactosyldiacylglycerol (rxn38939, EC 2.4.1.241)
- UDP-galactose + H+ + 1-(9Z,12Z-octadecadienoyl)-2-(7Z-hexadecenoyl)-3-O-beta-D-galactosyl-sn-glycerol <=> UDP + 1-18:2-2-16:0-digalactosyldiacylglycerol (rxn38940, EC 2.4.1.241)
- UDP-galactose + 1-(9Z,12Z-octadecadienoyl)-2-(7Z-hexadecenoyl)-3-O-beta-D-galactosyl-sn-glycerol <=> UDP + H+ + 1-18:3-2-16:0-digalactosyldiacylglycerol (rxn38941, EC 2.4.1.241)
- UDP-galactose + H+ + 1-(9Z,12Z-octadecadienoyl)-2-(7Z-hexadecenoyl)-3-O-beta-D-galactosyl-sn-glycerol <=> UDP + 1-16:0-2-18:2-digalactosyldiacylglycerol (rxn38942, EC 2.4.1.241)
- UDP-galactose + 1-(9Z,12Z-octadecadienoyl)-2-(7Z-hexadecenoyl)-3-O-beta-D-galactosyl-sn-glycerol <=> UDP + H+ + 1-16:0-2-18:3-digalactosyldiacylglycerol (rxn38943, EC 2.4.1.241)
- O2 + 2 H+ + 1-(9Z,12Z-octadecadienoyl)-2-(7Z-hexadecenoyl)-3-O-beta-D-galactosyl-sn-glycerol + 2 Reduced-ferredoxins <=> 2 H2O + 1-(9Z,12Z,15Z-octadecatrienoyl)-2-(7Z-hexadecenoyl)-3-O-beta-D-galactosyl-sn-glycerol + 2 Oxidized-ferredoxins (rxn43839)
- O2 + 2 H+ + 1-(9Z,12Z-octadecadienoyl)-2-(7Z-hexadecenoyl)-3-O-beta-D-galactosyl-sn-glycerol + 2 Reduced-ferredoxins <=> 2 H2O + 1-(9Z,12Z-octadecadienoyl)-2-(7Z,10Z-hexadecadienoyl)-3-O-beta-D-galactosyl-sn-glycerol + 2 Oxidized-ferredoxins (rxn46095)